Reaction: diphosphate + (-)-aristolochene = (2E,6E)-farnesyl diphosphate
Mass and charge balanced.

The same reaction in each source database:
- MetaCyc: (2E,6E)-farnesyl diphosphate => aristolochene + diphosphate

Names: aristolochene synthase
EC numbers: 4.2.3.9 (aristolochene synthase)
Source identifiers: MetaCyc ARISTOLOCHENE-SYNTHASE-RXN
MetaNetX MNXR197839
